Pathway figure: Proposed model of lung cancer‐associated transcript 1 (LUCAT1) regulation of the ribosomal protein L40 (RPL40)‐MDM2‐p53 pathway
Paper: LUCAT1 promotes colorectal cancer tumorigenesis by targeting the ribosomal protein L40‐MDM2‐p53 pathway through binding with UBA52 . Qianwen Zhou, et al. Cancer Sci. 2019 Apr;110(4):1194-1207. PMC6447850, Figure 10
Automatic matches of the figure's words to Homo sapiens gene names (unchecked): TP53, MDM2, UBA52

Caption: Proposed model of lung cancer‐associated transcript 1 (LUCAT1) regulation of the ribosomal protein L40 (RPL40)‐MDM2‐p53 pathway. A, Effects of LUCAT1 on UBA52 (Ub) and MDM2 and p53 expression. B, Effects of LUCAT1‐knockdown on UBA52 and the RPL40‐MDM2‐p53 pathway
